Curated chemical-gene interactions, Comparative Toxicogenomics Database
Organism: Bos taurus

Interactions in context:
- [the compound co-treated with Hydrogen Peroxide] results in increased metabolism of ALB protein (PMID 22056765)
- Nitrites affects the reaction [[the compound co-treated with Hydrogen Peroxide] results in increased metabolism of ALB protein] (PMID 22056765)
- [[Nitrites results in increased reduction of the compound] which results in increased chemical synthesis of Nitrogen Dioxide] which results in increased nitrosation of ALB protein (PMID 22056765)

Compound: Heme (MeSH D006418)
